EC 3.2.2.23: DNA-formamidopyrimidine glycosylase

Other names: Fapy-DNA glycosylase; formamidopyrimidine-DNA glycosylase
Class: Hydrolases (EC 3.-.-.-) > Glycosylases (EC 3.2.-.-) > Hydrolyzing N-glycosyl compounds (EC 3.2.2.-)
Reaction catalysed:
- Hydrolysis of DNA containing ring-opened 7-methylguanine residues, releasing 2,6-diamino-4-hydroxy-5-(N-methyl)formamidopyrimidine
Comments:
- May play a significant role in processes leading to recovery from mutagenesis and/or cell death by alkylating agents.
- Also involved in the GO system responsible for removing an oxidatively damaged form of guanine (7,8-dihydro-8-oxoguanine) from DNA.
Cofactors recorded on its proteins: Zn(2+) (451)

Swiss-Prot proteins (453 in 453 organisms):
- Acanthamoeba polyphaga mimivirus (APMV): MIMI_L315 (Q5UQ00)
- Acaryochloris marina (strain MBIC 11017): mutM (B0C5D4)
- Acidiphilium cryptum (strain JF-5): mutM (A5FZ95)
- Acidithiobacillus ferrooxidans (strain ATCC 23270 / DSM 14882 / CIP 104768 / NCIMB 8455) (Ferrobacillus ferrooxidans (strain ATCC 23270)): mutM (B7J8I7)
- Acidithiobacillus ferrooxidans (strain ATCC 53993 / BNL-5-31) (Leptospirillum ferrooxidans (ATCC 53993)): mutM (B5ENT6)
- Acidothermus cellulolyticus (strain ATCC 43068 / DSM 8971 / 11B): mutM (A0LV85)
- Acidovorax ebreus (strain TPSY) (Diaphorobacter sp. (strain TPSY)): mutM (B9ME52)
- Acidovorax sp. (strain JS42): mutM (A1W4G6)
- Acinetobacter baumannii (strain SDF): mutM (B0VRV3)
- Acinetobacter baylyi (strain ATCC 33305 / BD413 / ADP1): mutM (Q6FE90)
- Actinobacillus pleuropneumoniae serotype 3 (strain JL03): mutM (B0BU16)
- Actinobacillus pleuropneumoniae serotype 5b (strain L20): mutM (A3N3S8)
- Actinobacillus pleuropneumoniae serotype 7 (strain AP76): mutM (B3GZD6)
- Actinobacillus succinogenes (strain ATCC 55618 / DSM 22257 / CCUG 43843 / 130Z): mutM (A6VKA1)
- Aeromonas hydrophila subsp. hydrophila (strain ATCC 7966 / DSM 30187 / BCRC 13018 / CCUG 14551 / JCM 1027 / KCTC 2358 / NCIMB 9240 / NCTC 8049): mutM (A0KEN2)
- Aeromonas salmonicida (strain A449): mutM (A4STD1)
- Afipia carboxidovorans (strain ATCC 49405 / DSM 1227 / KCTC 32145 / OM5) (Oligotropha carboxidovorans): mutM (B6JCQ7)
- Agrobacterium fabrum (strain C58 / ATCC 33970) (Agrobacterium tumefaciens (strain C58)): mutM (Q8UIH4)
- Albidiferax ferrireducens (strain ATCC BAA-621 / DSM 15236 / T118) (Rhodoferax ferrireducens): mutM (Q21XW7)
- Alcanivorax borkumensis (strain ATCC 700651 / DSM 11573 / NCIMB 13689 / SK2): mutM (Q0VLB7)
- Aliivibrio fischeri (strain ATCC 700601 / ES114) (Vibrio fischeri): mutM (Q5E8M1)
- Aliivibrio fischeri (strain MJ11) (Vibrio fischeri): mutM (B5FFG1)
- Alkalilimnicola ehrlichii (strain ATCC BAA-1101 / DSM 17681 / MLHE-1): mutM (Q0A598)
- Alteromonas mediterranea (strain DSM 17117 / CIP 110805 / LMG 28347 / Deep ecotype): mutM (B4S2C6)
- Arabidopsis thaliana (Mouse-ear cress): FPG1 (O80358)
- Aromatoleum aromaticum (strain DSM 19018 / LMG 30748 / EbN1) (Azoarcus sp. (strain EbN1)): mutM (Q5P728)
- Azorhizobium caulinodans (strain ATCC 43989 / DSM 5975 / JCM 20966 / LMG 6465 / NBRC 14845 / NCIMB 13405 / ORS 571): mutM (A8IQM5)
- Bacillus anthracis: mutM (Q81L04)
- Bacillus cereus (strain ATCC 10987 / NRS 248): mutM (Q72ZF1)
- Bacillus cereus (strain ATCC 14579 / DSM 31 / CCUG 7414 / JCM 2152 / NBRC 15305 / NCIMB 9373 / NCTC 2599 / NRRL B-3711): mutM (Q817G5)
- Bacillus cereus (strain ZK / E33L): mutM (Q633L1)
- Bacillus licheniformis (strain ATCC 14580 / DSM 13 / JCM 2505 / CCUG 7422 / NBRC 12200 / NCIMB 9375 / NCTC 10341 / NRRL NRS-1264 / Gibson 46): mutM (Q65G93)
- Bacillus subtilis (strain 168): mutM (O34403)
- Bacillus thuringiensis subsp. konkukian (strain 97-27): mutM (Q6HCU5)
- Bartonella bacilliformis (strain ATCC 35685 / KC583 / Herrer 020/F12,63): mutM (A1UU20)
- Bartonella henselae (strain ATCC 49882 / DSM 28221 / CCUG 30454 / Houston 1) (Rochalimaea henselae): mutM (Q6G4T2)
- Bartonella quintana (strain Toulouse) (Rochalimaea quintana): mutM (Q6G0L3)
- Bartonella tribocorum (strain DSM 28219 / CCUG 45778 / CIP 105476 / IBS 506): mutM (A9IN26)
- Baumannia cicadellinicola subsp. Homalodisca coagulata: mutM (Q1LTS6)
- Bdellovibrio bacteriovorus (strain ATCC 15356 / DSM 50701 / NCIMB 9529 / HD100): mutM (Q6ML45)
- Beijerinckia indica subsp. indica (strain ATCC 9039 / DSM 1715 / NCIMB 8712): mutM (B2IE81)
- Bordetella avium (strain 197N): mutM (Q2KYB7)
- Bordetella parapertussis (strain 12822 / ATCC BAA-587 / NCTC 13253): mutM (Q7W185)
- Bordetella pertussis (strain Tohama I / ATCC BAA-589 / NCTC 13251): mutM (Q7VUG7)
- Bordetella petrii (strain ATCC BAA-461 / DSM 12804 / CCUG 43448 / CIP 107267 / Se-1111R): mutM (A9I6Y3)
- Bradyrhizobium diazoefficiens (strain JCM 10833 / BCRC 13528 / IAM 13628 / NBRC 14792 / USDA 110): mutM (Q89WC9)
- Bradyrhizobium sp. (strain BTAi1 / ATCC BAA-1182): mutM (A5E887)
- Bradyrhizobium sp. (strain ORS 278): mutM (A4YJG9)
- Brevibacillus brevis (strain 47 / JCM 6285 / NBRC 100599): mutM (C0Z7Z0)
- Brucella abortus (strain 2308): mutM (Q2YQP8)
- Brucella abortus (strain S19): mutM (B2S9T2)
- Brucella abortus biovar 1 (strain 9-941): mutM (Q57A83)
- Brucella canis (strain ATCC 23365 / NCTC 10854 / RM-666): mutM (A9MAB2)
- Brucella melitensis biotype 1 (strain ATCC 23456 / CCUG 17765 / NCTC 10094 / 16M): mutM (Q8YED2)
- Brucella melitensis biotype 2 (strain ATCC 23457): mutM (C0RG65)
- Brucella ovis (strain ATCC 25840 / 63/290 / NCTC 10512): mutM (A5VTD0)
- Brucella suis biovar 1 (strain 1330): mutM (Q8FXR6)
- Burkholderia ambifaria (strain MC40-6): mutM (B1YN48)
- Burkholderia cenocepacia (strain ATCC BAA-245 / DSM 16553 / LMG 16656 / NCTC 13227 / J2315 / CF5610) (Burkholderia cepacia (strain J2315)): mutM (B4EAR7)
- Burkholderia cenocepacia (strain HI2424): mutM (A0KAM1)
- Burkholderia lata (strain ATCC 17760 / DSM 23089 / LMG 22485 / NCIMB 9086 / R18194 / 383): mutM (Q39CU4)
- Burkholderia mallei (strain ATCC 23344): mutM (Q62FC7)
- Burkholderia mallei (strain NCTC 10229): mutM (A2S6C0)
- Burkholderia mallei (strain SAVP1): mutM (A1UZN2)
- Burkholderia multivorans (strain ATCC 17616 / 249): mutM (A9AEZ2)
- Burkholderia orbicola (strain AU 1054): mutM (Q1BTH0)
- Burkholderia pseudomallei (strain 1106a): mutM (A3NRA1)
- Burkholderia pseudomallei (strain 1710b): mutM (Q3JW82)
- Burkholderia pseudomallei (strain 668): mutM (A3N5K5)
- Burkholderia pseudomallei (strain K96243): mutM (Q63XL4)
- Burkholderia thailandensis (strain ATCC 700388 / DSM 13276 / CCUG 48851 / CIP 106301 / E264): mutM (Q2T1B3)
- Burkholderia vietnamiensis (strain G4 / LMG 22486) (Burkholderia cepacia (strain R1808)): mutM (A4JHZ1)
- Carboxydothermus hydrogenoformans (strain ATCC BAA-161 / DSM 6008 / Z-2901): mutM (Q3ABL4)
- Caulobacter sp. (strain K31): mutM (B0T7D1)
- Caulobacter vibrioides (strain ATCC 19089 / CIP 103742 / CB 15) (Caulobacter crescentus): mutM (Q9A259)
- Caulobacter vibrioides (strain NA1000 / CB15N) (Caulobacter crescentus): mutM (B8GVY4)
- Cellvibrio japonicus (strain Ueda107) (Pseudomonas fluorescens subsp. cellulosa): mutM (B3PG51)
- Cereibacter sphaeroides (strain ATCC 17023 / DSM 158 / JCM 6121 / CCUG 31486 / LMG 2827 / NBRC 12203 / NCIMB 8253 / ATH 2.4.1.) (Rhodobacter sphaeroides): mutM (Q3IY64)
- Cereibacter sphaeroides (strain ATCC 17025 / ATH 2.4.3) (Rhodobacter sphaeroides): mutM (A4WVR6)
- Cereibacter sphaeroides (strain ATCC 17029 / ATH 2.4.9) (Rhodobacter sphaeroides): mutM (A3PFL2)
- Cereibacter sphaeroides (strain KD131 / KCTC 12085) (Rhodobacter sphaeroides): mutM (B9KQJ9)
- Chelativorans sp. (strain BNC1): mutM (Q11AV8)
- Chloroflexus aggregans (strain MD-66 / DSM 9485): mutM (B8G9X1)
- Chloroflexus aurantiacus (strain ATCC 29366 / DSM 635 / J-10-fl): mutM (A9WDC2)
- Chromobacterium violaceum (strain ATCC 12472 / DSM 30191 / JCM 1249 / CCUG 213 / NBRC 12614 / NCIMB 9131 / NCTC 9757 / MK): mutM (Q7NQS5)
- Citrobacter koseri (strain ATCC BAA-895 / CDC 4225-83 / SGSC4696): mutM (A8ARM2)
- Colwellia psychrerythraea (strain 34H / ATCC BAA-681) (Vibrio psychroerythus): mutM (Q48AD4)
- Corynebacterium aurimucosum (strain ATCC 700975 / DSM 44827 / CIP 107346 / CN-1) (Corynebacterium nigricans): mutM (C3PH91)
- Corynebacterium diphtheriae (strain ATCC 700971 / NCTC 13129 / Biotype gravis): mutM (Q6NGH4)
- Corynebacterium efficiens (strain DSM 44549 / YS-314 / AJ 12310 / JCM 11189 / NBRC 100395): mutM (Q8FP17)
- Corynebacterium glutamicum (strain ATCC 13032 / DSM 20300 / JCM 1318 / BCRC 11384 / CCUG 27702 / LMG 3730 / NBRC 12168 / NCIMB 10025 / NRRL B-2784 / 534): mutM (Q8NNV7)
- Corynebacterium glutamicum (strain R): mutM (A4QFD9)
- Corynebacterium jeikeium (strain K411): mutM (Q4JUY8)
- Corynebacterium urealyticum (strain ATCC 43042 / DSM 7109): mutM (B1VG60)
- Crocosphaera subtropica (strain ATCC 51142 / BH68) (Cyanothece sp. (strain ATCC 51142)): mutM (B1WTF7)
- Cronobacter sakazakii (strain ATCC BAA-894) (Enterobacter sakazakii): mutM (A7MQ97)
- Cupriavidus metallidurans (strain ATCC 43123 / DSM 2839 / NBRC 102507 / CH34) (Ralstonia metallidurans): mutM (Q1LRP7)
- Cupriavidus necator (strain ATCC 17699 / DSM 428 / KCTC 22496 / NCIMB 10442 / H16 / Stanier 337) (Ralstonia eutropha): mutM (Q0KEP4)
- Cupriavidus pinatubonensis (strain JMP 134 / LMG 1197) (Cupriavidus necator (strain JMP 134)): mutM (Q476F5)
- Cupriavidus taiwanensis (strain DSM 17343 / BCRC 17206 / CCUG 44338 / CIP 107171 / LMG 19424 / R1) (Ralstonia taiwanensis (strain LMG 19424)): mutM (B2AGU2)
- Cytobacillus firmus (Bacillus firmus): mutM (P19210)
- Dechloromonas aromatica (strain RCB): mutM (Q479M6)
- Deinococcus radiodurans (strain ATCC 13939 / DSM 20539 / JCM 16871 / CCUG 27074 / LMG 4051 / NBRC 15346 / NCIMB 9279 / VKM B-1422 / R1): mutM (Q9RX22)
- Desulfitobacterium hafniense (strain DSM 10664 / DCB-2): mutM (B8FU83)
- Desulfitobacterium hafniense (strain Y51): mutM (Q24XW2)
- Desulforamulus reducens (strain ATCC BAA-1160 / DSM 100696 / MI-1) (Desulfotomaculum reducens): mutM (A4J4X3)
- Desulfotalea psychrophila (strain LSv54 / DSM 12343): mutM (Q6APT2)
- Dichelobacter nodosus (strain VCS1703A): mutM (A5EXK6)
- Dinoroseobacter shibae (strain DSM 16493 / NCIMB 14021 / DFL 12): mutM (A8LNK8)
- Ectopseudomonas mendocina (strain ymp) (Pseudomonas mendocina): mutM (A4Y028)
- Edwardsiella ictaluri (strain 93-146): mutM (C5B9D8)
- Enterobacter sp. (strain 638): mutM (A4W514)
- Enterococcus faecalis (strain ATCC 700802 / V583): mutM (Q837G3)
- Erwinia tasmaniensis (strain DSM 17950 / CFBP 7177 / CIP 109463 / NCPPB 4357 / Et1/99): mutM (B2VF70)
- Erythrobacter litoralis (strain HTCC2594): mutM (Q2N7Y8)
- Escherichia coli (strain 55989 / EAEC): mutM (B7L758)
- Escherichia coli (strain ATCC 8739 / DSM 1576 / NBRC 3972 / NCIMB 8545 / WDCM 00012 / Crooks): mutM (B1IZF8)
- Escherichia coli (strain K12 / DH10B): mutM (B1X969)
- Escherichia coli (strain K12 / MC4100 / BW2952): mutM (C4ZXM7)
- Escherichia coli (strain K12): mutM (P05523)
- Escherichia coli (strain SE11): mutM (B6I3L2)
- Escherichia coli (strain SMS-3-5 / SECEC): mutM (B1LK72)
- Escherichia coli (strain UTI89 / UPEC): mutM (Q1R4V8)
- Escherichia coli O127:H6 (strain E2348/69 / EPEC): mutM (B7ULJ0)
- Escherichia coli O139:H28 (strain E24377A / ETEC): mutM (A7ZTI6)
- Escherichia coli O157:H7: mutM (P64148)
- Escherichia coli O157:H7 (strain EC4115 / EHEC): mutM (B5YWD3)
- Escherichia coli O17:K52:H18 (strain UMN026 / ExPEC): mutM (B7NET9)
- Escherichia coli O1:K1 / APEC: mutM (A1AHG8)
- Escherichia coli O45:K1 (strain S88 / ExPEC): mutM (B7MFJ6)
- Escherichia coli O6:H1 (strain CFT073 / ATCC 700928 / UPEC): mutM (Q8FC87)
- Escherichia coli O6:K15:H31 (strain 536 / UPEC): mutM (Q0TBH4)
- Escherichia coli O7:K1 (strain IAI39 / ExPEC): mutM (B7NPE1)
- Escherichia coli O8 (strain IAI1): mutM (B7M4B9)
- Escherichia coli O81 (strain ED1a): mutM (B7N2X1)
- Escherichia coli O9:H4 (strain HS): mutM (A8A697)
- Escherichia fergusonii (strain ATCC 35469 / DSM 13698 / CCUG 18766 / IAM 14443 / JCM 21226 / LMG 7866 / NBRC 102419 / NCTC 12128 / CDC 0568-73): mutM (B7LVJ6)
- Exiguobacterium artemiae (strain DSM 17290 / CCUG 55495 / CIP 109462 / JCM 13490 / 255-15) (Exiguobacterium sibiricum): mutM (B1YKA0)
- Exiguobacterium sp. (strain ATCC BAA-1283 / AT1b): mutM (C4L470)
- Francisella tularensis subsp. tularensis (strain SCHU S4 / Schu 4): mutM (Q5NGY3)
- Geobacillus kaustophilus (strain HTA426): mutM (Q5KWC3)
- Geobacter metallireducens (strain ATCC 53774 / DSM 7210 / GS-15): mutM (Q39WD1)
- Geobacter sulfurreducens (strain ATCC 51573 / DSM 12127 / PCA): mutM (Q74EG5)
- Geotalea daltonii (strain DSM 22248 / JCM 15807 / FRC-32) (Geobacter daltonii): mutM (B9M5V2)
- Geotalea uraniireducens (strain Rf4) (Geobacter uraniireducens): mutM (A5G7Q9)
- Gillisella ampelina (strain ATCC BAA-846 / DSM 112012 / S4) (Agrobacterium vitis): mutM (B9JZF5)
- Glaesserella parasuis serovar 5 (strain SH0165) (Haemophilus parasuis): mutM (B8F586)
- Gloeobacter violaceus (strain ATCC 29082 / PCC 7421): mutM (Q7NFW7)
- Gluconacetobacter diazotrophicus (strain ATCC 49037 / DSM 5601 / CCUG 37298 / CIP 103539 / LMG 7603 / PAl5): mutM (A9HI30)
- Gluconobacter oxydans (strain 621H) (Gluconobacter suboxydans): mutM (Q5FN17)
- Haemophilus ducreyi (strain 35000HP / ATCC 700724): mutM (Q7VN67)
- Haemophilus influenzae (strain 86-028NP): mutM (Q4QLW2)
- Haemophilus influenzae (strain ATCC 51907 / DSM 11121 / KW20 / Rd): mutM (P44948)
- Haemophilus influenzae (strain PittEE): mutM (A5UDC3)
- Haemophilus influenzae (strain PittGG): mutM (A5UI87)
- Hahella chejuensis (strain KCTC 2396): mutM (Q2SPF3)
- Halalkalibacterium halodurans (strain ATCC BAA-125 / DSM 18197 / FERM 7344 / JCM 9153 / C-125) (Bacillus halodurans): mutM (Q9K855)
- Halorhodospira halophila (strain DSM 244 / SL1) (Ectothiorhodospira halophila (strain DSM 244 / SL1)): mutM (A1WZG2)
- Heliobacterium modesticaldum (strain ATCC 51547 / Ice1): mutM (B0TER7)
- Herminiimonas arsenicoxydans: mutM (A4G916)
- Herpetosiphon aurantiacus (strain ATCC 23779 / DSM 785 / 114-95): mutM (A9B0X2)
- Histophilus somni (strain 129Pt) (Haemophilus somnus): mutM (Q0I0X6)
- Histophilus somni (strain 2336) (Haemophilus somnus): mutM (B0UUX0)
- Hydrogenovibrio crunogenus (strain DSM 25203 / XCL-2) (Thiomicrospira crunogena): mutM (Q31EB2)
- Idiomarina loihiensis (strain ATCC BAA-735 / DSM 15497 / L2-TR): mutM (Q5QZC1)
- Jannaschia sp. (strain CCS1): mutM (Q28JI5)
- Janthinobacterium sp. (strain Marseille) (Minibacterium massiliensis): mutM (A6T2R7)
- Kineococcus radiotolerans (strain ATCC BAA-149 / DSM 14245 / SRS30216): mutM (A6W7S6)
- Klebsiella pneumoniae subsp. pneumoniae (strain ATCC 700721 / MGH 78578): mutM (A6TFM6)
- Klebsiella variicola (strain 342) (Klebsiella pneumoniae): mutM (B5XTG8)
- Lactiplantibacillus plantarum (strain ATCC BAA-793 / NCIMB 8826 / WCFS1) (Lactobacillus plantarum): mutM (Q88WV4)
- Lactobacillus acidophilus (strain ATCC 700396 / NCK56 / N2 / NCFM): mutM (Q5FIV8)
- Lactobacillus delbrueckii subsp. bulgaricus (strain ATCC 11842 / DSM 20081 / BCRC 10696 / JCM 1002 / NBRC 13953 / NCIMB 11778 / NCTC 12712 / WDCM 00102 / Lb 14): mutM (Q1G9A3)
- Lactobacillus delbrueckii subsp. bulgaricus (strain ATCC BAA-365 / Lb-18): mutM (Q049F3)
- Lactobacillus gasseri (strain ATCC 33323 / DSM 20243 / BCRC 14619 / CIP 102991 / JCM 1131 / KCTC 3163 / NCIMB 11718 / NCTC 13722 / AM63): mutM (Q041U1)
- Lactobacillus helveticus (strain DPC 4571): mutM (A8YWE6)
- Lactobacillus johnsonii (strain CNCM I-12250 / La1 / NCC 533): mutM (Q74IB5)
- Lactococcus lactis subsp. cremoris (Streptococcus cremoris): mutM (P42371)
- Lactococcus lactis subsp. lactis (strain IL1403) (Streptococcus lactis): mutM (Q9CIK4)
- Laribacter hongkongensis (strain HLHK9): mutM (C1DBB4)
- Latilactobacillus sakei subsp. sakei (strain 23K) (Lactobacillus sakei subsp. sakei): mutM (Q38VS5)
- Legionella pneumophila (strain Lens): mutM (Q5WYY6)
- Legionella pneumophila (strain Paris): mutM (Q5X7I9)
- Legionella pneumophila subsp. pneumophila (strain Philadelphia 1 / ATCC 33152 / DSM 7513): mutM (Q5ZY18)
- Leifsonia xyli subsp. xyli (strain CTCB07): mutM (Q6AFJ3)
- Leptothrix cholodnii (strain ATCC 51168 / LMG 8142 / SP-6) (Leptothrix discophora (strain SP-6)): mutM (B1Y3P5)
- Ligilactobacillus salivarius (strain UCC118) (Lactobacillus salivarius): mutM (Q1WUN7)
- Listeria innocua serovar 6a (strain ATCC BAA-680 / CLIP 11262): mutM (Q92BF1)
- Listeria monocytogenes serotype 4b (strain F2365): mutM (Q71ZA3)
- Listeria monocytogenes serovar 1/2a (strain ATCC BAA-679 / EGD-e): mutM (Q8Y6W7)
- Magnetococcus marinus (strain ATCC BAA-1437 / JCM 17883 / MC-1): mutM (A0L837)
- Mannheimia succiniciproducens (strain KCTC 0769BP / MBEL55E): mutM (Q65R59)
- Maridesulfovibrio salexigens (strain ATCC 14822 / DSM 2638 / NCIMB 8403 / VKM B-1763) (Desulfovibrio salexigens): mutM (C6BUX8)
- Marinobacter nauticus (strain ATCC 700491 / DSM 11845 / VT8) (Marinobacter aquaeolei): mutM (A1U749)
- Marinomonas sp. (strain MWYL1): mutM (A6VSY6)
- Mesorhizobium japonicum (strain LMG 29417 / CECT 9101 / MAFF 303099) (Mesorhizobium loti (strain MAFF 303099)): mutM (Q98BG6)
- Methylobacillus flagellatus (strain ATCC 51484 / DSM 6875 / VKM B-1610 / KT): mutM (Q1H3I3)
- Methylobacterium nodulans (strain LMG 21967 / CNCM I-2342 / ORS 2060): mutM (B8IIZ9)
- Methylobacterium radiotolerans (strain ATCC 27329 / DSM 1819 / JCM 2831 / NBRC 15690 / NCIMB 10815 / 0-1): mutM (B1LWY6)
- Methylobacterium sp. (strain 4-46): mutM (B0UR68)
- Methylocella silvestris (strain DSM 15510 / CIP 108128 / LMG 27833 / NCIMB 13906 / BL2): mutM (B8EKR5)
- Methylococcus capsulatus (strain ATCC 33009 / NCIMB 11132 / Bath): mutM (Q602J1)
- Methylorubrum extorquens (strain CM4 / NCIMB 13688) (Methylobacterium extorquens): mutM (B7KN75)
- Methylorubrum extorquens (strain PA1) (Methylobacterium extorquens): mutM (A9W8R7)
- Methylorubrum populi (strain ATCC BAA-705 / NCIMB 13946 / BJ001) (Methylobacterium populi): mutM (B1ZGU8)
- Moorella thermoacetica (strain ATCC 39073 / JCM 9320): mutM (Q2RHE9)
- Mycobacterium avium (strain 104): mutM (A0QJ66)
- Mycobacterium bovis (strain ATCC BAA-935 / AF2122/97): mutM (P64151)
- Mycobacterium bovis (strain BCG / Pasteur 1173P2): mutM (A1KMR9)
- Mycobacterium bovis (strain BCG / Tokyo 172 / ATCC 35737 / TMC 1019): mutM (C1AG40)
- Mycobacterium leprae (strain Br4923): mutM (B8ZRZ2)
- Mycobacterium leprae (strain TN): mutM (O69470)
- Mycobacterium marinum (strain ATCC BAA-535 / M): mutM (B2HJJ6)
- Mycobacterium sp. (strain JLS): mutM (A3PXU1)
- Mycobacterium sp. (strain KMS): mutM (A1UED7)
- Mycobacterium sp. (strain MCS): mutM (Q1BAM5)
- Mycobacterium tuberculosis (strain ATCC 25177 / H37Ra): mutM (A5U6T0)
- Mycobacterium tuberculosis (strain ATCC 25618 / H37Rv): fpg1 (P9WNC3)
- Mycobacterium tuberculosis (strain CDC 1551 / Oshkosh): fpg1 (P9WNC2)
- Mycobacterium ulcerans (strain Agy99): mutM (A0PQ49)
- Mycobacteroides abscessus (strain ATCC 19977 / DSM 44196 / CCUG 20993 / CIP 104536 / JCM 13569 / NCTC 13031 / TMC 1543 / L948) (Mycobacterium abscessus): mutM (B1MDL2)
- Mycolicibacterium gilvum (strain PYR-GCK) (Mycobacterium gilvum (strain PYR-GCK)): mutM (A4TE57)
- Mycolicibacterium paratuberculosis (strain ATCC BAA-968 / K-10) (Mycobacterium paratuberculosis): mutM (Q73VL9)
- Mycolicibacterium smegmatis (strain ATCC 700084 / mc(2)155) (Mycobacterium smegmatis): fpg (A0QV21)
- Mycolicibacterium vanbaalenii (strain DSM 7251 / JCM 13017 / BCRC 16820 / KCTC 9966 / NRRL B-24157 / PYR-1) (Mycobacterium vanbaalenii): mutM (A1T737)
- Mycoplasma mobile (strain ATCC 43663 / 163K / NCTC 11711) (Mesomycoplasma mobile): mutM (Q6KHS0)
- Mycoplasmoides genitalium (strain ATCC 33530 / DSM 19775 / NCTC 10195 / G37) (Mycoplasma genitalium): mutM (P55825)
- Mycoplasmoides pneumoniae (strain ATCC 29342 / M129 / Subtype 1) (Mycoplasma pneumoniae): mutM (P75402)
- Mycoplasmopsis pulmonis (strain UAB CTIP) (Mycoplasma pulmonis): mutM (Q98QQ1)
- Neisseria gonorrhoeae (strain ATCC 700825 / FA 1090): mutM (Q5F8Z9)
- Neisseria meningitidis serogroup A / serotype 4A (strain DSM 15465 / Z2491): mutM (P57014)
- Neisseria meningitidis serogroup B (strain ATCC BAA-335 / MC58): mutM (P55044)
- Nitratidesulfovibrio vulgaris (strain ATCC 29579 / DSM 644 / CCUG 34227 / NCIMB 8303 / VKM B-1760 / Hildenborough) (Desulfovibrio vulgaris): mutM (Q726D5)
- Nitrobacter winogradskyi (strain ATCC 25391 / DSM 10237 / CIP 104748 / NCIMB 11846 / Nb-255): mutM (Q3SWN3)
- Nitrosococcus oceani (strain ATCC 19707 / BCRC 17464 / JCM 30415 / NCIMB 11848 / C-107): mutM (Q3J7U5)
- Nitrosomonas europaea (strain ATCC 19718 / CIP 103999 / KCTC 2705 / NBRC 14298): mutM (Q82S12)
- Nitrosomonas eutropha (strain DSM 101675 / C91 / Nm57): mutM (Q0AD66)
- Nitrosospira multiformis (strain ATCC 25196 / NCIMB 11849 / C 71): mutM (Q2YBI1)
- Nocardia farcinica (strain IFM 10152): mutM (Q5YS09)
- Nocardioides sp. (strain ATCC BAA-499 / JS614): mutM (A1SLU7)
- Nostoc punctiforme (strain ATCC 29133 / PCC 73102): mutM (B2J5G0)
- Nostoc sp. (strain PCC 7120 / SAG 25.82 / UTEX 2576): mutM (Q8YP80)
- Novosphingobium aromaticivorans (strain ATCC 700278 / DSM 12444 / CCUG 56034 / CIP 105152 / NBRC 16084 / F199): mutM (Q2GAT0)
- Oceanobacillus iheyensis (strain DSM 14371 / CIP 107618 / JCM 11309 / KCTC 3954 / HTE831): mutM (Q8EPE6)
- Paraburkholderia phymatum (strain DSM 17167 / CIP 108236 / LMG 21445 / STM815) (Burkholderia phymatum): mutM (B2JCP3)
- Paraburkholderia phytofirmans (strain DSM 17436 / LMG 22146 / PsJN) (Burkholderia phytofirmans): mutM (B2SXG9)
- Paraburkholderia xenovorans (strain LB400): mutM (Q145W8)
- Paracoccus denitrificans (strain Pd 1222): mutM (A1BAN2)
- Parafrankia sp. (strain EAN1pec): mutM (A8L594)
- Parasynechococcus marenigrum (strain WH8102): mutM (Q7U4V2)
- Parvibaculum lavamentivorans (strain DS-1 / DSM 13023 / NCIMB 13966): mutM (A7HZC4)
- Pasteurella multocida (strain Pm70): mutM (P57910)
- Pectobacterium atrosepticum (strain SCRI 1043 / ATCC BAA-672) (Erwinia carotovora subsp. atroseptica): mutM (Q6DAV4)
- Pectobacterium carotovorum subsp. carotovorum (strain PC1): mutM (C6DIB8)
- Pediococcus pentosaceus (strain ATCC 25745 / CCUG 21536 / LMG 10740 / 183-1w): mutM (Q03GC2)
- Pelobacter propionicus (strain DSM 2379 / NBRC 103807 / OttBd1): mutM (A1AV29)
- Pelotomaculum thermopropionicum (strain DSM 13744 / JCM 10971 / SI): mutM (A5D0T6)
- Phenylobacterium zucineum (strain HLK1): mutM (B4RC43)
- Photobacterium damsela subsp. piscicida (Pasteurella piscicida): mutM (Q8VW76)
- Photobacterium profundum (strain SS9): mutM (Q6LVN0)
- Photorhabdus laumondii subsp. laumondii (strain DSM 15139 / CIP 105565 / TT01) (Photorhabdus luminescens subsp. laumondii): mutM (Q7MY36)
- Polaromonas naphthalenivorans (strain CJ2): mutM (A1VKP2)
- Polaromonas sp. (strain JS666 / ATCC BAA-500): mutM (Q12DZ5)
- Polynucleobacter necessarius subsp. necessarius (strain STIR1): mutM (B1XS61)
- Prochlorococcus marinus (strain AS9601): mutM (A2BPD1)
- Prochlorococcus marinus (strain MIT 9211): mutM (A9BDY5)
- Prochlorococcus marinus (strain MIT 9215): mutM (A8G2Y9)
- Prochlorococcus marinus (strain MIT 9301): mutM (A3PB53)
- Prochlorococcus marinus (strain MIT 9312): mutM (Q31CK0)
- Prochlorococcus marinus (strain MIT 9313): mutM (Q7V8Y5)
- Prochlorococcus marinus (strain MIT 9515): mutM (A2BUV8)
- Prochlorococcus marinus (strain NATL1A): mutM (A2C0H4)
- Prochlorococcus marinus (strain NATL2A): mutM (Q46H41)
- Prochlorococcus marinus (strain SARG / CCMP1375 / SS120): mutM (Q7VDK6)
- Prochlorococcus marinus subsp. pastoris (strain CCMP1986 / NIES-2087 / MED4): mutM (Q7V2X4)
- Proteus mirabilis (strain HI4320): mutM (B4F0X6)
- Protochlamydia amoebophila (strain UWE25): mutM (Q6MCT3)
- Pseudoalteromonas atlantica (strain T6c / ATCC BAA-1087): mutM (Q15ZV5)
- Pseudomonas aeruginosa (strain ATCC 15692 / DSM 22644 / CIP 104116 / JCM 14847 / LMG 12228 / 1C / PRS 101 / PAO1): mutM (Q9L7T2)
- Pseudomonas aeruginosa (strain LESB58): mutM (B7V2S0)
- Pseudomonas aeruginosa (strain UCBPP-PA14): mutM (Q02U58)
- Pseudomonas entomophila (strain DSM 28517 / CCUG 61470 / CECT 7985 / L48): mutM (Q1IGF3)
- Pseudomonas fluorescens (strain ATCC BAA-477 / NRRL B-23932 / Pf-5): mutM (Q4K4A5)
- Pseudomonas fluorescens (strain Pf0-1): mutM (Q3K566)
- Pseudomonas fluorescens (strain SBW25): mutM (C3K3N6)
- Pseudomonas paraeruginosa (strain DSM 24068 / PA7) (Pseudomonas aeruginosa (strain PA7)): mutM (A6UYG0)
- Pseudomonas putida (strain ATCC 47054 / DSM 6125 / CFBP 8728 / NCIMB 11950 / KT2440): mutM (Q88CQ5)
- Pseudomonas putida (strain ATCC 700007 / DSM 6899 / JCM 31910 / BCRC 17059 / LMG 24140 / F1): mutM (A5WAF9)
- Pseudomonas putida (strain GB-1): mutM (B0KN79)
- Pseudomonas putida (strain W619): mutM (B1J2M4)
- Pseudomonas savastanoi pv. phaseolicola (strain 1448A / Race 6) (Pseudomonas syringae pv. phaseolicola (strain 1448A / Race 6)): mutM (Q48CK1)
- Pseudomonas syringae pv. syringae (strain B728a): mutM (Q4ZM34)
- Pseudomonas syringae pv. tomato (strain ATCC BAA-871 / DC3000): mutM (Q88AH6)
- Psychrobacter arcticus (strain DSM 17307 / VKM B-2377 / 273-4): mutM (Q4FUU7)
- Psychromonas ingrahamii (strain DSM 17664 / CCUG 51855 / 37): mutM (A1SR12)
- Ralstonia nicotianae (strain ATCC BAA-1114 / GMI1000) (Ralstonia solanacearum): mutM (Q8Y2D7)
- Ralstonia pickettii (strain 12J): mutM (B2UES0)
- Rhizobium etli (strain ATCC 51251 / DSM 11541 / JCM 21823 / NBRC 15573 / CFN 42): mutM (Q2KDA9)
- Rhizobium etli (strain CIAT 652): mutM (B3PZ93)
- Rhizobium johnstonii (strain DSM 114642 / LMG 32736 / 3841) (Rhizobium leguminosarum bv. viciae): mutM (Q1MMD9)
- Rhizobium leguminosarum bv. trifolii (strain WSM2304): mutM (B5ZYK9)
- Rhizobium meliloti (strain 1021) (Ensifer meliloti) (Sinorhizobium meliloti): mutM (Q59752)
- Rhizorhabdus wittichii (strain DSM 6014 / CCUG 31198 / JCM 15750 / NBRC 105917 / EY 4224 / RW1) (Sphingomonas wittichii): mutM (A5VG06)
- Rhodococcus erythropolis (strain PR4 / NBRC 100887): mutM (C0ZXQ5)
- Rhodococcus jostii (strain RHA1): mutM (Q0S2E0)
- Rhodococcus opacus (strain B4): mutM (C1B2Q5)
- Rhodopseudomonas palustris (strain ATCC BAA-98 / CGA009): mutM (Q6NDM1)
- Rhodopseudomonas palustris (strain BisA53): mutM (Q07UF4)
- Rhodopseudomonas palustris (strain BisB18): mutM (Q21CD4)
- Rhodopseudomonas palustris (strain BisB5): mutM (Q13EN7)
- Rhodopseudomonas palustris (strain HaA2): mutM (Q2J2I0)
- Rhodopseudomonas palustris (strain TIE-1): mutM (B3Q620)
- Rhodospirillum centenum (strain ATCC 51521 / SW): mutM (B6IVU4)
- Rhodospirillum rubrum (strain ATCC 11170 / ATH 1.1.1 / DSM 467 / LMG 4362 / NCIMB 8255 / S1): mutM (Q2RMQ2)
- Rickettsia africae (strain ESF-5): mutM (C3PLF5)
- Rickettsia bellii (strain OSU 85-389): mutM (A8GXR0)
- Rickettsia bellii (strain RML369-C): mutM (Q1RJY6)
- Rickettsia canadensis (strain McKiel): mutM (A8EZP5)
- Rickettsia conorii (strain ATCC VR-613 / Malish 7): mutM (Q92GT4)
- Rickettsia felis (strain ATCC VR-1525 / URRWXCal2) (Rickettsia azadi): mutM (Q4UMW5)
- Rickettsia massiliae (strain Mtu5): mutM (A8F2H0)
- Rickettsia peacockii (strain Rustic): mutM (C4K2K4)
- Rickettsia rickettsii (strain Iowa): mutM (B0BUU0)
- Rickettsia rickettsii (strain Sheila Smith): mutM (A8GTA0)
- Rippkaea orientalis (strain PCC 8801 / RF-1) (Cyanothece sp. (strain PCC 8801)): mutM (B7K1T1)
- Roseiflexus castenholzii (strain DSM 13941 / HLO8): mutM (A7NQM8)
- Roseiflexus sp. (strain RS-1): mutM (A5UUN1)
- Roseobacter denitrificans (strain ATCC 33942 / OCh 114) (Erythrobacter sp. (strain OCh 114)) (Roseobacter denitrificans): mutM (Q16DL0)
- Ruegeria pomeroyi (strain ATCC 700808 / DSM 15171 / DSS-3) (Silicibacter pomeroyi): mutM (Q5LWT9)
- Ruegeria sp. (strain TM1040) (Silicibacter sp.): mutM (Q1GC55)
- Ruthia magnifica subsp. Calyptogena magnifica: mutM (A1AW02)
- Saccharophagus degradans (strain 2-40 / ATCC 43961 / DSM 17024): mutM (Q21EE3)
- Saccharopolyspora erythraea (strain ATCC 11635 / DSM 40517 / JCM 4748 / NBRC 13426 / NCIMB 8594 / NRRL 2338): mutM (A4FMJ7)
- Salinispora arenicola (strain CNS-205): mutM (A8M661)
- Salinispora tropica (strain ATCC BAA-916 / DSM 44818 / JCM 13857 / NBRC 105044 / CNB-440): mutM (A4X4F8)
- Salmonella agona (strain SL483): mutM (B5EXE0)
- Salmonella arizonae (strain ATCC BAA-731 / CDC346-86 / RSK2980): mutM (A9MKN9)
- Salmonella choleraesuis (strain SC-B67): mutM (Q57IA7)
- Salmonella dublin (strain CT_02021853): mutM (B5FM59)
- Salmonella enteritidis PT4 (strain P125109): mutM (B5R5F9)
- Salmonella gallinarum (strain 287/91 / NCTC 13346): mutM (B5RGF2)
- Salmonella heidelberg (strain SL476): mutM (B4T9C0)
- Salmonella newport (strain SL254): mutM (B4SXD7)
- Salmonella paratyphi A (strain AKU_12601): mutM (B5BI09)
- Salmonella paratyphi A (strain ATCC 9150 / SARB42): mutM (Q5PC09)
- Salmonella paratyphi B (strain ATCC BAA-1250 / SPB7): mutM (A9MVN0)
- Salmonella paratyphi C (strain RKS4594): mutM (C0Q1W8)
- Salmonella schwarzengrund (strain CVM19633): mutM (B4TZX7)
- Salmonella typhi: mutM (Q8Z2H2)
- Salmonella typhimurium (strain LT2 / SGSC1412 / ATCC 700720): mutM (O54326)
- Serratia marcescens: mutM (Q9X981)
- Serratia proteamaculans (strain 568): mutM (A8GLE2)
- Shewanella amazonensis (strain ATCC BAA-1098 / SB2B): mutM (A1S1S3)
- Shewanella baltica (strain OS155 / ATCC BAA-1091): mutM (A3CYP7)
- Shewanella baltica (strain OS185): mutM (A6WUE9)
- Shewanella baltica (strain OS195): mutM (A9KW47)
- Shewanella baltica (strain OS223): mutM (B8EDQ9)
- Shewanella denitrificans (strain OS217 / ATCC BAA-1090 / DSM 15013): mutM (Q12SR9)
- Shewanella halifaxensis (strain HAW-EB4): mutM (B0TN04)
- Shewanella loihica (strain ATCC BAA-1088 / PV-4): mutM (A3QJA8)
- Shewanella oneidensis (strain ATCC 700550 / JCM 31522 / CIP 106686 / LMG 19005 / NCIMB 14063 / MR-1): mutM (Q8E8D9)
- Shewanella pealeana (strain ATCC 700345 / ANG-SQ1): mutM (A8HA27)
- Shewanella piezotolerans (strain WP3 / JCM 13877): mutM (B8CVD1)
- Shewanella sp. (strain ANA-3): mutM (A0L2N2)
- Shewanella sp. (strain MR-4): mutM (Q0HDC3)
- Shewanella sp. (strain MR-7): mutM (Q0HPK4)
- Shewanella sp. (strain W3-18-1): mutM (A1RE25)
- Shewanella woodyi (strain ATCC 51908 / MS32): mutM (B1KL38)
- Shigella boydii serotype 18 (strain CDC 3083-94 / BS512): mutM (B2TTU9)
- Shigella boydii serotype 4 (strain Sb227): mutM (Q31UZ1)
- Shigella dysenteriae serotype 1 (strain Sd197): mutM (Q329M2)
- Shigella flexneri: mutM (P64149)
- Shigella flexneri serotype 5b (strain 8401): mutM (Q0SYG3)
- Shigella sonnei (strain Ss046): mutM (Q3YVZ7)
- Shouchella clausii (strain KSM-K16) (Alkalihalobacillus clausii): mutM (Q5WEG7)
- Sinorhizobium fredii (strain NBRC 101917 / NGR234): mutM (C3MCY7)
- Sinorhizobium medicae (strain WSM419) (Ensifer medicae): mutM (A6UFF8)
- Sodalis glossinidius (strain morsitans): mutM (Q2NQU4)
- Solibacter usitatus (strain Ellin6076): mutM (Q01RU9)
- Sphingopyxis alaskensis (strain DSM 13593 / LMG 18877 / RB2256) (Sphingomonas alaskensis): mutM (Q1GN82)
- Stenotrophomonas maltophilia (strain K279a): mutM (B2FU49)
- Stenotrophomonas maltophilia (strain R551-3): mutM (B4SRN0)
- Streptococcus agalactiae serotype III (strain NEM316): mutM (P64152)
- Streptococcus agalactiae serotype Ia (strain ATCC 27591 / A909 / CDC SS700): mutM (Q3K028)
- Streptococcus agalactiae serotype V (strain ATCC BAA-611 / 2603 V/R): mutM (P64153)
- Streptococcus mutans serotype c (strain ATCC 700610 / UA159): mutM (P55045)
- Streptococcus pneumoniae (strain ATCC BAA-255 / R6): mutM (Q8DQ33)
- Streptococcus pneumoniae serotype 4 (strain ATCC BAA-334 / TIGR4): mutM (Q97R61)
- Streptococcus pyogenes serotype M1: mutM (Q9A131)
- Streptococcus pyogenes serotype M18 (strain MGAS8232): mutM (Q8P250)
- Streptococcus pyogenes serotype M28 (strain MGAS6180): mutM (Q48UU6)
- Streptococcus pyogenes serotype M3 (strain ATCC BAA-595 / MGAS315): mutM (P0DB14)
- Streptococcus pyogenes serotype M3 (strain SSI-1): mutM (P0DB15)
- Streptococcus pyogenes serotype M6 (strain ATCC BAA-946 / MGAS10394): mutM (Q5XDE4)
- Streptococcus thermophilus (strain ATCC BAA-250 / LMG 18311): mutM (Q5M576)
- Streptococcus thermophilus (strain CNRZ 1066): mutM (Q5M0P0)
- Streptomyces avermitilis (strain ATCC 31267 / DSM 46492 / JCM 5070 / NBRC 14893 / NCIMB 12804 / NRRL 8165 / MA-4680): mutM (Q82JU0)
- Streptomyces coelicolor (strain ATCC BAA-471 / A3(2) / M145): mutM (Q9ZBQ6)
- Streptomyces griseus subsp. griseus (strain JCM 4626 / CBS 651.72 / NBRC 13350 / KCC S-0626 / ISP 5235): mutM (B1VYY1)
- Stutzerimonas stutzeri (strain A1501) (Pseudomonas stutzeri): mutM (A4VRM9)
- Symbiobacterium thermophilum (strain DSM 24528 / JCM 14929 / IAM 14863 / T): mutM (Q67R59)
- Synechococcus elongatus: mutM (P95744)
- Synechococcus sp. (strain ATCC 27144 / PCC 6301 / SAUG 1402/1) (Anacystis nidulans): mutM (Q08079)
- Synechocystis sp. (strain ATCC 27184 / PCC 6803 / Kazusa): mutM (P74290)
- Syntrophomonas wolfei subsp. wolfei (strain DSM 2245B / Goettingen): mutM (Q0AVE3)
- Syntrophotalea carbinolica (strain DSM 2380 / NBRC 103641 / GraBd1) (Pelobacter carbinolicus): mutM (Q3A3F2)
- Teredinibacter turnerae (strain ATCC 39867 / T7901): mutM (C5BLG1)
- Thermobifida fusca (strain YX): mutM (Q47S77)
- Thermomicrobium roseum (strain ATCC 27502 / DSM 5159 / P-2): mutM (B9L1Z5)
- Thermosynechococcus vestitus (strain NIES-2133 / IAM M-273 / BP-1): mutM (P59065)
- Thermus thermophilus (strain ATCC 27634 / DSM 579 / HB8): mutM (O50606)
- Thermus thermophilus (strain ATCC BAA-163 / DSM 7039 / HB27): mutM (Q72HN2)
- Thioalkalivibrio sulfidiphilus (strain HL-EbGR7): mutM (B8GUQ6)
- Thiobacillus denitrificans (strain ATCC 25259 / T1): mutM (Q3SLR9)
- Trichodesmium erythraeum (strain IMS101): mutM (Q117D2)
- Trichormus variabilis (strain ATCC 29413 / PCC 7937) (Anabaena variabilis): mutM (Q3MDP1)
- Ureaplasma parvum serovar 3 (strain ATCC 700970): mutM (Q9PQ76)
- Variovorax paradoxus (strain S110): mutM (C5CYZ1)
- Vesicomyosocius okutanii subsp. Calyptogena okutanii (strain HA): mutM (A5CX90)
- Vibrio atlanticus (strain LGP32) (Vibrio splendidus (strain Mel32)): mutM (B7VHK6)
- Vibrio campbellii (strain ATCC BAA-1116): mutM (A7MSN3)
- Vibrio cholerae serotype O1 (strain ATCC 39315 / El Tor Inaba N16961): mutM (Q9KVC5)
- Vibrio cholerae serotype O1 (strain ATCC 39541 / Classical Ogawa 395 / O395): mutM (A5F407)
- Vibrio cholerae serotype O1 (strain M66-2): mutM (C3LQI3)
- Vibrio parahaemolyticus serotype O3:K6 (strain RIMD 2210633): mutM (Q87T81)
- Vibrio vulnificus (strain CMCP6): mutM (Q8DDY4)
- Vibrio vulnificus (strain YJ016): mutM (Q7MPS3)
- Wolbachia pipientis subsp. Culex pipiens (strain wPip): mutM (B3CM71)
- Wolbachia pipientis wMel: mutM (Q73G10)
- Wolbachia sp. subsp. Brugia malayi (strain TRS): mutM (Q5GS47)
- Wolbachia sp. subsp. Drosophila simulans (strain wRi): mutM (C0R4I6)
- Xanthobacter versatilis: mutM (A7IKJ3)
- Xanthomonas campestris pv. campestris (strain 8004): mutM (Q4UNU6)
- Xanthomonas campestris pv. campestris (strain ATCC 33913 / DSM 3586 / NCPPB 528 / LMG 568 / P 25): mutM (Q8P3C4)
- Xanthomonas campestris pv. campestris (strain B100): mutM (B0RZ50)
- Xanthomonas citri pv. citri (strain 306): mutM (Q8PEQ4)
- Xanthomonas euvesicatoria pv. vesicatoria (strain 85-10) (Xanthomonas campestris pv. vesicatoria): mutM (Q3BM92)
- Xanthomonas oryzae pv. oryzae (strain KACC10331 / KXO85): mutM (Q5H667)
- Xanthomonas oryzae pv. oryzae (strain MAFF 311018): mutM (Q2P8V2)
- Xanthomonas oryzae pv. oryzae (strain PXO99A): mutM (B2STU3)
- Xylella fastidiosa (strain 9a5c): mutM1 (P64154)
- Xylella fastidiosa (strain Temecula1 / ATCC 700964): mutM1 (P64155)
- Yersinia enterocolitica serotype O:8 / biotype 1B (strain NCTC 13174 / 8081): mutM (A1JHR7)
- Yersinia pestis: mutM (Q8ZJP0)
- Yersinia pestis (strain Pestoides F): mutM (A4TSD4)
- Yersinia pestis bv. Antiqua (strain Angola): mutM (A9R677)
- Yersinia pestis bv. Antiqua (strain Antiqua): mutM (Q1C270)
- Yersinia pestis bv. Antiqua (strain Nepal516): mutM (Q1CD05)
- Yersinia pseudotuberculosis serotype I (strain IP32953): mutM (Q66GD3)
- Yersinia pseudotuberculosis serotype IB (strain PB1/+): mutM (B2JYN6)
- Yersinia pseudotuberculosis serotype O:1b (strain IP 31758): mutM (A7FCT7)
- Yersinia pseudotuberculosis serotype O:3 (strain YPIII): mutM (B1JQX0)
- Zymomonas mobilis subsp. mobilis (strain ATCC 31821 / ZM4 / CP4): mutM (Q9X3X1)
